Reaction: Enzyme-uridylyl complex (MNXM1137192) + alpha-D-glucose 1-phosphate (MNXM1364214) = Galactose-1-phosphate uridylyltransferase (MNXM1137193) + UDP-alpha-D-glucose (MNXM1364019)
Not balanced or not checked.
Compounds:
- Enzyme-uridylyl complex (MNXM1137192; sabiorkM:31428)
- alpha-D-glucose 1-phosphate (MNXM1364214; chebi:58601), C6H11O9P, charge -2, SMILES O=P([O-])([O-])O[C@H]1O[C@H](CO)[C@@H](O)[C@H](O)[C@H]1O
- Galactose-1-phosphate uridylyltransferase (MNXM1137193; sabiorkM:31429)
- UDP-alpha-D-glucose (MNXM1364019; chebi:58885), C15H22N2O17P2, charge -2, SMILES O=C1C=CN([C@@H]2O[C@H](COP(=O)([O-])OP(=O)([O-])O[C@H]3O[C@H](CO)[C@@H](O)[C@H](O)[C@H]3O)[C@@H](O)[C@H]2O)C(=O)N1

The same reaction in each source database:
- SABIO-RK: UDP-D-glucose + Galactose-1-phosphate uridylyltransferase = alpha-D-Glucose 1-phosphate + Enzyme-uridylyl complex

Names: UDP-glucose--hexose-1-phosphate uridylyltransferase
EC numbers: 2.7.7.12 (UDP-glucose--hexose-1-phosphate uridylyltransferase)
Source identifiers: SABIO-RK 15306
MetaNetX MNXR194768
